Protein-glutamine gamma-glutamyltransferase 2 (gene TGM2, UniProt P51176, BMDBP00851)

Organism: Bos taurus
Type: enzyme
EC: 2.3.2.13, 3.4.-.-, 3.5.1.44, 2.3.1.-
General function: Involved in acyltransferase activity
Specific function: Catalyzes the cross-linking of proteins and the conjugation of polyamines to proteins.

Associated metabolites:
L-Glutamine